HEM25 (SGD:S000002277)
Organism: Saccharomyces cerevisiae S288C
Type: Gene Ontology causal activity model

Annotated activities:
- HEM25 has glycine transmembrane transporter activity [mutant phenotype: PMID 27476175]
- HEM25 acts in glycine import into mitochondrion [mutant phenotype: PMID 26821380]
- HEM25 acts in heme biosynthetic process [mutant phenotype: PMID 26821380]
Other statements:
- HEM25 (located in mitochondrion) [direct assay: PMID 27476175]